Flahaut2013 - Genome-scale metabolic model of L.lactis (MG1363) (BioModels MODEL1310300000): Cofactor and Prosthetic Group Biosynthesis
Organism: Lactococcus lactis
8 reactions and 8 genes.

- Dimethylallyl_diphosphate + Isopentenyl_diphosphate -> Geranyl_diphosphate + Diphosphate in the cytoplasm. dimethylallyltranstransferase (EC 2.5.1.1), encoded by llmg_1689.
- Geranyl_diphosphate + Isopentenyl_diphosphate -> Farnesyl_diphosphate + Diphosphate in the cytoplasm. geranyltranstransferase (EC 2.5.1.10), encoded by llmg_1689.
- 2 Reduced_glutathione + NADP+ <-> Oxidized_glutathione + H + Nicotinamide adenine dinucleotide phosphate reduced in the cytoplasm. glutathione disulfide reductase, encoded by llmg_1702. Closed in the default model.
- 4 Methyl 5 2 hydroxyethyl thiazole + ATP -> 4 Methyl 5 2 phosphoethyl thiazole + ADP + H in the cytoplasm. hydroxyethylthiazole kinase (EC 2.7.1.50), encoded by llmg_1216.
- 4 Amino 5 hydroxymethyl 2 methylpyrimidine + ATP -> 4 Amino 2 methyl 5 phosphomethylpyrimidine + ADP + H in the cytoplasm. hydroxymethylpyrimidine kinase ATP (EC 2.7.1.49), encoded by llmg_0463 or llmg_1217.
- ATP + Deamino_NAD + Ammonium -> AMP + H + NAD+ + Diphosphate in the cytoplasm. NAD synthase nh4 (EC 6.3.1.5, 6.3.5.1), encoded by llmg_1470.
- ATP + R Pantothenate -> D 4 Phosphopantothenate + ADP + H in the cytoplasm. pantothenate kinase (EC 2.7.1.33), encoded by llmg_1058.
- ATP + Thiamin -> AMP + H + Thiamine_diphosphate in the cytoplasm. thiamine diphosphokinase (EC 2.7.6.2), encoded by llmg_2013.

Genes: llmg_1689, llmg_1702, llmg_1216, llmg_0463, llmg_1217, llmg_1470, llmg_1058, llmg_2013